The Tangled Circuitry of Metabolism and Apoptosis
The Tangled Circuitry of Metabolism and Apoptosis. Joshua L. Andersen, et al. Mol Cell. ;49(3):399-410. PMC3801185, F2

Aside from their traditional roles in suppressing Bcl-Xl and Mcl-1, Bad and Noxa (when phosphorylated) modulate metabolism by enhancing glucose consumption through glycolysis and the pentose phosphate pathway, respectively. Additionally, Bcl-XL and an N-terminally cleaved form of Mcl-1 localize to the matrix to promote respiration. It is still unclear how these novel metabolic functions of Bcl-2 family proteins may intertwine with their long-studied roles in modulating MOMP.

Text mining of the figure suggests these Homo sapiens genes: SEMA6A, BAD, PMAIP1, BAX, BAK1, MCL1, ATP8A2, FYN, SYNM, ERVK-8, ERVK-10, ERVK-9, ERVK-21, ERVK-18, ERVK-25, ERVK-24, ERVK-19
